Pathway: molybdopterin biosynthesis
Organism: Pseudomonas putida (strain GB-1)

Class: Cofactor biosynthesis

Member: GTP 3',8-cyclase, gene moaA (PputGB1_4127), UniProt B0KST1, EC 4.1.99.22
  GTP + AH2 + S-adenosyl-L-methionine = (8S)-3',8-cyclo-7,8-dihydroguanosine 5'-triphosphate + 5'-deoxyadenosine + L-methionine + A + H(+) [RHEA:49576]
  Cofactors: [4Fe-4S] cluster
  Function: Catalyzes the cyclization of GTP to (8S)-3',8-cyclo-7,8-dihydroguanosine 5'-triphosphate.
  Evidence for the pathway: by sequence model
Member: Cyclic pyranopterin monophosphate synthase, gene moaC (PputGB1_4557), UniProt B0KGP8, EC 4.6.1.17
  (8S)-3',8-cyclo-7,8-dihydroguanosine 5'-triphosphate = cyclic pyranopterin phosphate + diphosphate [RHEA:49580]
  Evidence for the pathway: by sequence model
